Regulator: VENTX (VENT homeobox)
Species: Homo sapiens
Database: CollecTRI2
Regulator class: DNA-binding transcription factor
Content: signed links from curated resources and from text mining of abstracts (ExTRI2); counts in brackets are statements of an increase or a decrease

Activated targets (5):
- CDKN2A (cyclin dependent kinase inhibitor 2A): ExTRI2, GOA, NTNU Curated (3 up, 0 down); PMID 21325273
- EGR2 (early growth response 2): ExTRI2; PMID 34072771
- MIR10A (microRNA 10a): ExTRI2; PMID 34072771
- TP53 (tumor protein p53): ExTRI2; PMID 21325273
- CDKN1A (cyclin dependent kinase inhibitor 1A): NTNU Curated; PMID 21325273

Repressed targets (1):
- RUNX2 (RUNX family transcription factor 2): ExTRI2; PMID 34072771

Targets with no sign in the literature, given a positive sign by the database's default rules (2):
- CCND1 (cyclin D1): ExTRI2; PMID 20028861
- IL6 (interleukin 6): ExTRI2; PMID 24706756
